D-aminoacyl-tRNA deacylase
Rhea reaction RHEA:69799

Enzyme classification: EC 3.1.1.96, D-aminoacyl-tRNA deacylase
Equation: D-tryptophanyl-tRNA(Trp) + H2O = tRNA(Trp) + D-tryptophan
Left side:
- D-tryptophanyl-tRNA(Trp): GENERIC:17775; reactive part 3'-O-adenylyl-D-tryptophan group (CHEBI:188450)
- H2O [water]: CHEBI:15377; formula H2O, charge 0; SMILES O
Right side:
- tRNA(Trp): GENERIC:9671; reactive part AMP 3'-end residue (CHEBI:78442)
- D-tryptophan [D-tryptophan zwitterion]: CHEBI:57719; formula C11H12N2O2, charge 0; SMILES [NH3+][C@H](Cc1c[nH]c2ccccc12)C(=O)[O-]
Reaction SMILES (left to right): *P(=O)([O-])OC[C@H]1O[C@@H](N2C=NC3=C2N=CN=C3N)[C@H](O)[C@@H]1OC(=O)[C@H](N)CC1=CNC2=C1C=CC=C2.[H]O[H]>>*P(=O)([O-])OC[C@H]1O[C@@H](N2C=NC3=C(N)N=CN=C32)[C@H](O)[C@@H]1O.[NH3+][C@H](CC1=CNC2=C1C=CC=C2)C(=O)[O-]
Status: approved, chemically balanced.
Gene Ontology function: GO:0051499 D-aminoacyl-tRNA deacylase activity
Cross-references: MetaCyc RXN-19729
Specific form of: a D-aminoacyl-tRNA + H2O = a tRNA + a D-alpha-amino acid + H(+) (RHEA:13953)

Literature: PMID:10918062
